MNXR152653: 3-oxoacyl-[acyl-carrier-protein] reductase (n-C10:0)

Reaction: NADP(+) + (R)-3-Hydroxydecanoyl-[acyl-carrier protein] = 3-Oxodecanoyl-[acyl-carrier protein] + NADPH
Not balanced or not checked.
EC numbers: 1.1.1.100 (3-oxoacyl-[acyl-carrier-protein] reductase); 2.3.1.-; 2.3.1.85 (fatty-acid synthase system); 2.3.1.86 (fatty-acyl-CoA synthase system)

The same reaction in each source database:
- BiGG 3OAR100 (3-oxoacyl-[acyl-carrier-protein] reductase (n-C10:0)): (R)-3-Hydroxydecanoyl-[acyl-carrier protein] + Nicotinamide adenine dinucleotide phosphate = 3-Oxodecanoyl-[acyl-carrier protein] + H+ + Nicotinamide adenine dinucleotide phosphate - reduced
- BiGG 3OAR100_1 (3-oxoacyl-[acyl-carrier-protein] reductase (n-C10:0)): (R)-3-Hydroxydecanoyl-[acyl-carrier protein] + Nicotinamide adenine dinucleotide phosphate = 3-Oxodecanoyl-[acyl-carrier protein] + H+ + Nicotinamide adenine dinucleotide phosphate - reduced
- BiGG 3OAR100_m (3-oxoacyl-[acyl-carrier-protein] reductase (C10:0 forming)(mitochondrial)): Nicotinamide adenine dinucleotide phosphate + (R)-3-Hydroxydecanoyl-[acyl-carrier protein] = H+ + Nicotinamide adenine dinucleotide phosphate - reduced + 3-Oxodecanoyl-[acyl-carrier protein]
